Histidine Metabolism in Escherichia coli 042
Subsystem of iEC042_1314, a genome-scale metabolic model of Escherichia coli 042. It holds 10 reactions and 9 genes.

1. Phosphoribosylpyrophosphate synthetase, EC 2.7.6.1
   ATP + Alpha-D-Ribose 5-phosphate ⇌ AMP + H+ + 5-Phospho-alpha-D-ribose 1-diphosphate  (cytosol)
   Genes: prs [EC042_1264]

2. ATP phosphoribosyltransferase, EC 2.4.2.17
   ATP + 5-Phospho-alpha-D-ribose 1-diphosphate → Diphosphate + 1-(5-Phosphoribosyl)-ATP  (cytosol)
   Genes: hisG [EC042_2262]

3. Phosphoribosyl-ATP pyrophosphatase, EC 3.6.1.31
   H2O + 1-(5-Phosphoribosyl)-ATP → H+ + Diphosphate + 1-(5-Phosphoribosyl)-AMP  (cytosol)
   Genes: hisI [EC042_2269]

4. Phosphoribosyl-AMP cyclohydrolase, EC 3.5.4.19
   H2O + 1-(5-Phosphoribosyl)-AMP → 1-(5-Phosphoribosyl)-5-[(5-phosphoribosylamino)methylideneamino]imidazole-4-carboxamide  (cytosol)
   Genes: hisI [EC042_2269]

5. 1-(5-phosphoribosyl)-5-[(5-phosphoribosylamino)methylideneamino)imidazole-4-carboxamide isomerase, EC 5.3.1.16
   1-(5-Phosphoribosyl)-5-[(5-phosphoribosylamino)methylideneamino]imidazole-4-carboxamide ⇌ 5-[(5-phospho-1-deoxyribulos-1-ylamino)methylideneamino]-1-(5-phosphoribosyl)imidazole-4-carboxamide  (cytosol)
   Genes: hisA [EC042_2267]

6. Imidazole-glycerol-3-phosphate synthase, EC 4.1.3.-, 2.4.2.-
   L-Glutamine + 5-[(5-phospho-1-deoxyribulos-1-ylamino)methylideneamino]-1-(5-phosphoribosyl)imidazole-4-carboxamide → 5-Amino-1-(5-Phospho-D-ribosyl)imidazole-4-carboxamide + D-erythro-1-(Imidazol-4-yl)glycerol 3-phosphate + L-Glutamate + H+  (cytosol)
   Genes: hisH [EC042_2266] and hisF [EC042_2268]

7. Imidazoleglycerol-phosphate dehydratase, EC 4.2.1.19
   D-erythro-1-(Imidazol-4-yl)glycerol 3-phosphate → H2O + 3-(Imidazol-4-yl)-2-oxopropyl phosphate  (cytosol)
   Genes: hisB [EC042_2265]

8. Histidinol-phosphate transaminase, EC 2.6.1.9
   L-Glutamate + 3-(Imidazol-4-yl)-2-oxopropyl phosphate → 2-Oxoglutarate + L-Histidinol phosphate  (cytosol)
   Genes: hisC [EC042_2264]

9. Histidinol-phosphatase, EC 3.1.3.15
   H2O + L-Histidinol phosphate → L-Histidinol + Phosphate  (cytosol)
   Genes: hisB [EC042_2265]

10. Histidinol dehydrogenase, EC 1.1.1.23
   H2O + L-Histidinol + 2 NAD+ → 3 H+ + L-Histidine + 2 NADH  (cytosol)
   Genes: hisD [EC042_2263]